quinolinone A (cpd46715) in ModelSEED biochemistry

formula C17H17NO4, charge 0, mass 299.326; SMILES COc1ccc([C@@]2(O)c3ccccc3NC(=O)[C@@H]2OC)cc1; InChIKey VCKUOSKDXLTBDG-DOTOQJQBSA-N

Synonyms: (3R,4R)-4-hydroxy-3-methoxy-4-(4-methoxyphenyl)-1,3-dihydroquinolin-2-one; 4-hydroxy-3,4-dihydro-3-methoxy-4-(4'-methoxyphenyl)-2(1H)-quinolinone

MetaCyc CPD-25948

Formed in:
- S-Adenosyl-L-methionine + yaequinolone A2 <=> S-Adenosyl-homocysteine + H+ + quinolinone A (rxn57335)
Consumed in:
- NADPH + O2 + H+ + quinolinone A => H2O + NADP + quinolinone B (rxn60279)